A KEGG ortholog group

## Pathways
  Spliceosome (map03040)

## Diseases
  Retinitis pigmentosa (H00527)

## Functional classification
  KEGG Orthology (KO) > Brite Hierarchies > Protein families: genetic information processing > Spliceosome
  Spliceosome > Complex B > U4/U6.U5 tri-snRNP components > U4/U6 snRNP specific factors

The ortholog described above: U4/U6 small nuclear ribonucleoprotein PRP31
KEGG ortholog K12844
Symbol: PRPF31

## Genes in model organisms
  Homo sapiens (human): PRPF31
  Mus musculus (house mouse): Prpf31
  Drosophila melanogaster (fruit fly): Prp31
  Caenorhabditis elegans (nematode): prp-31
  Saccharomyces cerevisiae (budding yeast): PRP31
  Arabidopsis thaliana (thale cress): emb1220
  Rattus norvegicus (rat): Prpf31
  Danio rerio (zebrafish): prpf31
  Schizosaccharomyces pombe (fission yeast): prp31
  Oryza sativa japonica (Japanese rice): 4330613, 4336619, 4342372

## Cross-references
  COG: COG1498

## References
  Makarova OV et al. Protein 61K, encoded by a gene (PRPF31) linked to autosomal dominant retinitis pigmentosa, is required for U4/U6*U5 tri-snRNP formation and pre-mRNA splicing. EMBO J 21:1148-57 (2002) doi:10.1093/emboj/21.5.1148
